# Gnt-I system low-affinity gluconate transporter
KEGG ortholog K06156
Symbol: gntU

## Functional classification
* KEGG Orthology (KO) > Brite Hierarchies > Protein families: signaling and cellular processes > Transporters
* Transporters > Other transporters > Electrochemical potential-driven transporters

## Genes in model organisms
* Escherichia coli K-12 MG1655: gntU

## Cross-references
* COG: COG2610
* GO: 0015128
* TC: 2.A.8.1.8

## References
* Tong S et al. Cloning and molecular genetic characterization of the Escherichia coli gntR, gntK, and gntU genes of GntI, the main system for gluconate metabolism. J Bacteriol 178:3260-9 (1996) PMID:8655507
